Possible Homo sapiens genes, matched automatically to the figure's text: IL33, TSLP, APC, IFNG, CD4, TH

Caption: Interplay between immune system and gut microbiota in homeostasis, tolerance, and inflammation. (a) Both commensals and opportunists compete for the metabolites (SCFA) and various nutrients. The intestinal epithelial cells (IEC) play a role in steady state environment by releasing interleukins IL-25, IL-33, and thymic stromal lymphopoietin (TSLP) factors in the presence of SCFA, PSA (Bact., fragilis), lipopolysaccharide (LPS), and AMPs (defensins, cathelicidins, and C-type lectins). IL-25, IL-33, and various growth related factors help in the transformation of progenitor basophils to basophils, activation of monocytes, macrophages, and mast cells functioning. The bacteriocins released by segmented filamentous bacteria (SFB) also influence the release of TSLP. The microfolding (M) cells upon sensing the presence of the microbes act as antigen presenting cell (APC) phagocytic activity by engulfing and presenting it to mucosal dendritic cells (DCs). In turn DCs are endowed with the ability to produce cytokines and other products such as IL-6 and IL-1β, tumor growth factor (TGF-β), retinoic acid (RA), and vitamin A. DCs form a major histocompatible complex (MHC) with the T cell receptors (TCR). In the presence of TGF-β and RA, the naïve T cells (CD4+ cells) transform into regulatory T cells (Treg). Simultaneously during interaction and competition of commensals and pathogens for nutrients, macrophages after recognition microbes released proinflammatory cytokine such as IL-10, which in turn helps with expansion of Treg cells which are already released during homeostasis and inflammation. Also with the help of DCs, macrophages release certain B cell activating factors which increase the production of secretory immunoglobulin A (SIgA) to maintain tolerance and steady state. (b) ((1) & (2)): in the elderly, there are declined physiological functioning and dysbiosis (reduction in commensal bacteria), resulting in an increase in pathogens. (3) The production of IL-25, IL-33, and thymic stromal lymphopoietin (TSLP) by IEC reduces. (4) There is decline in M cell/APC activity to present PSA or microbe to DCs (activation of inflammatory pathway). Moreover lack of PSA stimulation reduces the IL-12 levels and releases T helper 2 cells. Decline in DCs not forming MHC with TCR reduces the population of active T cells such as Treg cells. Activation of B cells to plasma secretory cells and release of SIgA decreases. (5) The activation and function of macrophages (low levels of IL-10) are reduced. (6) The steady state or the tolerance is reduced. (7) Macrophages (inflammatory) are activated in the presence of pathogens and release proinflammatory cytokines (IL-1β, IL-6, and TNF-α) which leads to production of reactive oxygen species (ROS) and causes oxidative stress. Altogether with reduced levels of Treg and T helper cells and SIgA increase the pathogen invasion leading to release of proinflammatory cytokines and reduced anti-inflammatory cytokines increases inflammation, causing various GI disorders.
Paper: Gut Microbial Changes, Interactions, and Their Implications on Human Lifecycle: An Ageing Perspective. Ravichandra Vemuri, et al. Biomed Res Int. 2018;2018:4178607. PMC5846367, F2
Pathway figure: Interplay between immune system and gut microbiota in homeostasis, tolerance, and inflammation
